RHEA:73771: preechinulin + reduced [NADPH--hemoprotein reductase] + O2 = neoechinulin A + oxidized [NADPH--hemoprotein reductase] + 2 H2O + H(+)

Left side:
- preechinulin: CHEBI:193003; formula C19H23N3O2, charge 0; SMILES C=CC(C)(C)c1[nH]c2ccccc2c1C[C@@H]1NC(=O)[C@H](C)NC1=O
- reduced [NADPH--hemoprotein reductase]: GENERIC:11964; reactive part FMNH2 (CHEBI:57618)
- O2 [dioxygen]: CHEBI:15379; formula O2, charge 0; SMILES O=O
Right side:
- neoechinulin A: CHEBI:193004; formula C19H21N3O2, charge 0; SMILES C=CC(C)(C)c1[nH]c2ccccc2c1/C=C1/NC(=O)[C@H](C)NC1=O
- oxidized [NADPH--hemoprotein reductase]: GENERIC:11965; reactive part FMN (CHEBI:58210)
- H(+) [hydron]: CHEBI:15378; formula H, charge 1; SMILES [H+]
- 2 x H2O [water]: CHEBI:15377; formula H2O, charge 0; SMILES O
Reaction SMILES (left to right): C=CC(C)(C)C1=C(C[C@@H]2NC(=O)[C@H](C)NC2=O)C2=CC=CC=C2N1.CC1=C(C)C=C2C(=C1)NC1=C(NC(=O)NC1=O)N2C[C@H](O)[C@H](O)[C@H](O)COP(=O)([O-])[O-].O=O>>C=CC(C)(C)C1=C(/C=C2/NC(=O)[C@H](C)NC2=O)C2=CC=CC=C2N1.CC1=C(C)C=C2C(=C1)/N=C1/C(=O)[N-]C(=O)N=C1N2C[C@H](O)[C@H](O)[C@H](O)COP(=O)([O-])[O-].[H]O[H].[H]O[H].[H+]
Status: approved, chemically balanced.

Enzymes curated in Swiss-Prot (2 proteins, 2 organisms):
- Aspergillus ruber (strain CBS 135680): echP450, Echilunin cytochrome P450 monooxygenase (A0A017SR40; physiological direction left-to-right; experimental; PMID:33381959)
- Aspergillus cristatus (Chinese Fuzhuan brick tea-fermentation fungus) (Eurotium cristatum): criE, Cytochrome P450 monooxygenase criE (A0A1E3B0R7; physiological direction left-to-right; by similarity)

Literature: PMID:29072465, PMID:33381959
